Pathway: hydrogen sulfide biosynthesis
Organism: Rhizobium tropici

Class: Sulfur metabolism

Sub-pathway: sulfite from sulfate
Member: Adenosine 5'-phosphosulfate reductase, gene cysH, UniProt O33579, EC 1.8.4.10
  [thioredoxin]-disulfide + sulfite + AMP + 2 H(+) = adenosine 5'-phosphosulfate + [thioredoxin]-dithiol [RHEA:21976]
  Cofactors: [4Fe-4S] cluster
  Location: Cytoplasm
  Function: Catalyzes the formation of sulfite from adenosine 5'-phosphosulfate (APS) using thioredoxin as an electron donor.
  Evidence for the pathway: by sequence model
Step 1 of 3: Sulfate adenylyltransferase subunit 2, gene cysD, UniProt O33580, EC 2.7.7.4
  sulfate + ATP + H(+) = adenosine 5'-phosphosulfate + diphosphate [RHEA:18133]
Step 1 of 3: Sulfate adenylyltransferase subunit 1, gene cysN, UniProt O33581, EC 2.7.7.4
  sulfate + ATP + H(+) = adenosine 5'-phosphosulfate + diphosphate [RHEA:18133]
  Evidence for the pathway: by sequence model
